A human disease entry

## Genes
  FOXN1 (forkhead box N1)

The disease described above: T-cell immunodeficiency with thymic aplasia
KEGG disease H03067
Category: Immune system disease

T-cell immunodeficiency with thymic aplasia (TIDTA) is a combined immunodeficiency caused by mutations in FOXN1, a transcription factor essential for thymic epithelial cell differentiation. Patients have a presentation consistent with T-/loB+NK+ SCID, with normal hair and nails, distinct from the classic nude/SCID phenotype in individuals with autosomal recessive FOXN1 mutations.

## Classification
  Human diseases in ICD-11 classification > 04 Diseases of the immune system > Primary immunodeficiencies > 4A01  Primary immunodeficiencies due to disorders of adaptive immunity

## Cross-references
  ICD-11: 4A01.1Y
  MeSH: C536288
  OMIM: 242700

## References
  Du Q et al. FOXN1 compound heterozygous mutations cause selective thymic hypoplasia in humans. J Clin Invest 129:4724-4738 (2019) doi:10.1172/JCI127565
